RHEA:49840: (-)-dehydrodiconiferyl acid + 2 a quinone + H2O = (-)-dehydrodiconiferyl acid carboxylate + 2 a quinol + H(+)

Left side:
- (-)-dehydrodiconiferyl acid [glycosmisate]: CHEBI:131932; formula C20H19O7, charge -1; SMILES COc1cc([C@@H]2Oc3c(OC)cc(/C=C/C(=O)[O-])cc3[C@H]2CO)ccc1O
- H2O [water]: CHEBI:15377; formula H2O, charge 0; SMILES O
- 2 x a quinone [1,4-benzoquinones]: CHEBI:132124; formula C6O2R4, charge 0; SMILES [1*]C1=C([2*])C(=O)C([3*])=C([4*])C1=O
Right side:
- (-)-dehydrodiconiferyl acid carboxylate [(−)-DCA-CC(2−)]: CHEBI:131934; formula C20H16O8, charge -2; SMILES COc1cc([C@@H]2Oc3c(OC)cc(/C=C/C(=O)[O-])cc3[C@H]2C(=O)[O-])ccc1O
- H(+) [hydron]: CHEBI:15378; formula H, charge 1; SMILES [H+]
- 2 x a quinol [hydroquinones]: CHEBI:24646; formula C6H2O2R4, charge 0; SMILES [1*]c1c([2*])c(O)c([3*])c([4*])c1O
Reaction SMILES (left to right): COC1=CC([C@@H]2OC3=C(OC)C=C(/C=C/C(=O)[O-])C=C3[C@H]2CO)=CC=C1O.[1*]C1=C([2*])C(=O)C([3*])=C([4*])C1=O.[1*]C1=C([2*])C(=O)C([3*])=C([4*])C1=O.[H]O[H]>>COC1=CC([C@@H]2OC3=C(OC)C=C(/C=C/C(=O)[O-])C=C3[C@H]2C(=O)[O-])=CC=C1O.[1*]C1=C(O)C([4*])=C([3*])C(O)=C1[2*].[1*]C1=C(O)C([4*])=C([3*])C(O)=C1[2*].[H+]
Status: approved, chemically balanced.
Cross-references: MetaCyc RXN-18023
Comment: Multi-step reaction: RHEA:49844 and RHEA:49848.

Literature: PMID:26362985
